Causal activity model. Organism: Mus musculus.

1. activity of Tubb1 [mutant phenotype: PMID 30446499]
   part of: thyroid gland development [PMID 30446499]

2. activity of Tubb1 [mutant phenotype: PMID 30446499]
   part of: microtubule polymerization [PMID 30446499]

3. activity of Tubb1 [mutant phenotype: PMID 30446499]
   part of: thyroid hormone transport [PMID 30446499]

4. activity of Tubb1 [mutant phenotype: PMID 30446499]
   part of: platelet formation [PMID 30446499]

5. activity of Tubb1 [mutant phenotype: PMID 30446499]
   part of: platelet aggregation [PMID 30446499]

Gene products: Tubb1

Model: Tubb1 mouse PMID:30446499